DNAJB9 (Homo sapiens): relations recorded in Comparative Toxicogenomics Database
This database curates links between chemicals and genes. Its gene-to-gene pairs are inferred by rule, often only because both genes are linked to the same chemical, so the cited papers may not show a direct effect.

DNAJB9 has its expression controlled by IFNG [PMID 22127699]; INS [PMID 28628672]; NOG [PMID 27188386]; TGFB1 [PMID 30165855].
DNAJB9 is affected by (-)-epigallocatechin 3-gallate [PMID 16084531]; 1-naphthyl isothiocyanate [PMID 27344345]; 17beta-estradiol [PMID 20106945, 30165855]; 17beta-hydroxy-5alpha-androstan-3-one [PMID 29581250]; 2,2',4,4'-Tetrabromodiphenyl ether [PMID 19095052]; 2-palmitoylglycerol [PMID 37199045]; 3,3',4,4'-tetrachlorobiphenyl [PMID 20638727]; 3,4-dichloroaniline [PMID 24172598]; 3-isobutyl-1-methyl-7H-xanthine [PMID 28628672]; 4,4'-sulfonyldiphenol [PMID 28628672]; 8-Br-cAMP [PMID 22079614]; Arsenic Trioxide [PMID 15894607]; Copper [PMID 20971185, 25167922]; Delta(9)-tetrahydrocannabinol [PMID 26504004]; Didecyldimethylammonium [PMID 32763356]; Enterolactone [PMID 19167446]; Gold [PMID 25523186]; L-BMAA [PMID 29098664]; L-serine [PMID 29098664]; Lactic Acid [PMID 30851411]; N-acetyl-L-cysteine [PMID 16084531]; Polystyrenes [PMID 25102311]; Zinc deficiency [PMID 18593933]; aflatoxin B1 [PMID 20106945, 21632981, 22100608, 27153756]; all-trans-retinoic acid [PMID 15894607, 23724009].
DNAJB9 is affected by amiodarone [PMID 19774075, 28962527, 34259586, 36586010]; atazanavir sulfate [PMID 33819548]; avobenzone [PMID 31016361]; benzene [PMID 20359517]; benzo[a]pyrene [PMID 20064835, 21569818, 21714911, 22228805, 32234424]; benzo[a]pyrene diol epoxide I [PMID 20018196]; bicalutamide [PMID 15638997]; bisphenol A [PMID 20170705, 28628672, 30903817]; bisphenol F [PMID 28628672, 34831106]; cadmium atom [PMID 21120746]; cadmium dichloride [PMID 18560533, 19010381, 25596134, 26314618]; cannabidiol [PMID 26504004]; carbamazepine [PMID 24752500]; carbaryl [PMID 27829164]; chenodeoxycholic acid [PMID 32152650, 33819548]; chloroacetaldehyde [PMID 25596134]; chloropicrin [PMID 26352163]; cidofovir anhydrous [PMID 25596134]; cisplatin [PMID 25596134, 27392435]; clodronic acid [PMID 25596134]; cobalt dichloride [PMID 19320972, 19376846, 21139344, 24386269]; copper(II) oxide [PMID 22077320]; copper(II) sulfate [PMID 19549813]; coumestrol [PMID 19167446]; crocidolite asbestos [PMID 18687144].
DNAJB9 is affected by curcumin [PMID 17999991]; cyclosporin A [PMID 19159671, 20106945, 21632981, 25224403, 25270620, 25562108 and 5 more]; deguelin [PMID 33512557]; deoxycholic acid [PMID 32152650, 33819548]; dexamethasone [PMID 28628672]; dichloromethane [PMID 20359517]; diclofenac [PMID 24752500]; dicrotophos [PMID 28302478]; dimethylarsinous acid [PMID 23487506]; dinophysistoxin 1 [PMID 28939011]; dioxygen [PMID 25596134]; diuron [PMID 35967413]; dorsomorphin [PMID 27188386]; elesclomol [PMID 18723479]; ethyl methanesulfonate [PMID 23649840]; ethylbenzene [PMID 20359517]; formaldehyde [PMID 23416264, 23649840]; genistein [PMID 15378649, 26865667]; glycochenodeoxycholic acid [PMID 32152650, 33819548]; glycocholic acid [PMID 32152650, 33819548]; glycodeoxycholic acid [PMID 32152650, 33819548]; hydroquinone O-beta-D-glucopyranoside [PMID 17103032]; ifosfamide [PMID 25596134]; indometacin [PMID 28628672]; iron dichloride [PMID 35984750].
DNAJB9 is affected by isoflavones [PMID 17374662]; lead(0) [PMID 19921347]; lipopolysaccharide [PMID 22127699]; luteolin [PMID 32407927]; methyl methanesulfonate [PMID 23649840]; methylmercury chloride [PMID 28001369]; methylparaben [PMID 31745603]; mifepristone [PMID 17584828]; naphthoquinone [PMID 23811387]; nefazodone [PMID 24136188, 32152650, 33819548]; nickel dichloride [PMID 17312168]; o-xylene [PMID 20359517]; organoselenium compound [PMID 25167922]; paracetamol [PMID 29067470, 33387578, 33819548]; paraquat [PMID 34097952]; phenobarbital [PMID 19159669]; phorbol 13-acetate 12-myristate [PMID 31068361]; picoxystrobin [PMID 33512557]; polychlorobiphenyl [PMID 21334430]; progesterone [PMID 18037150, 18070364]; quinolin-8-ol [PMID 21632981]; raloxifene hydrochloride [PMID 16497877]; rotenone [PMID 33512557, 36586010]; silicon dioxide [PMID 25895662]; sodium arsenite [PMID 16014739, 30528433, 34032870, 36586010].
DNAJB9 is affected by sunitinib [PMID 31533062]; tartrazine [PMID 33819548]; thalidomide [PMID 20525221]; thapsigargin [PMID 19135031, 22378314, 23123503, 29453283]; toluene [PMID 20359517]; trichloroethene [PMID 20359517, 25549359, 33387578]; trichostatin A [PMID 24935251, 26272509, 27188386]; tunicamycin [PMID 22001960, 22378314, 23123503, 29453283, 32407927, 33545341 and 1 more]; urethane [PMID 28818685]; valproic acid [PMID 17292431, 24935251, 25979313, 29154799]; zoledronic acid [PMID 20977926].